DNASE2 (deoxyribonuclease II, lysosomal)
Signalling relations curated in SPIKE. Organism: Homo sapiens.

- Interacts with: RUVBL1 (IP) [PMID 17353931]; RUVBL2 (Y2H) [PMID 17145710, 17353931]